Reaction: reduced [NADPH--hemoprotein reductase] + 4-epi-eremophilene + O2 = oxidized [NADPH--hemoprotein reductase] + 4-epi-eremophilene-2beta-ol + H2O
Not balanced or not checked.
Compounds:
- reduced [NADPH--hemoprotein reductase] (MNXM1090405; rheaG:11964)
- 4-epi-eremophilene (MNXM169466; chebi:142083), C15H24, charge 0, SMILES C=C(C)[C@@H]1CCC2=CCC[C@@H](C)[C@@]2(C)C1
- O2 (MNXM735438; chebi:15379), O2, charge 0, SMILES O=O
- oxidized [NADPH--hemoprotein reductase] (MNXM1090406; rheaG:11965)
- 4-epi-eremophilene-2beta-ol (MNXM746666; chebi:142084), C15H24O, charge 0, SMILES C=C(C)[C@@H]1CCC2=C[C@H](O)C[C@@H](C)[C@@]2(C)C1
- H2O (WATER; mnx:WATER), H2O, charge 0, SMILES [H]O[H]

The same reaction in each source database:
- Rhea: 4-epi-eremophilene + reduced [NADPH--hemoprotein reductase] + O2 = 4-epi-eremophilene-2beta-ol + oxidized [NADPH--hemoprotein reductase] + H2O + H(+)

Names: premnaspirodiene oxygenase
EC numbers: 1.14.14.151 (premnaspirodiene oxygenase)
Source identifiers: Rhea 57676
MetaNetX MNXR170970
